# ZNF417 (zinc finger protein 417)

Organism: Homo sapiens
Source: HTRIdb
Content: experimentally verified transcription factor binding to human genes, grouped by technique and paper

Chromatin Immunoprecipitation, PMID 19340300 (1):
CDKN2A
